Automatic matches of the figure's words to Homo sapiens gene names (unchecked): MTOR, STAT3, JAK2, CTNNB1, IL6, IFNG, IL1B, AHR, MIR155, FAS, GPR35

Caption: A schematic illustrating some of the factors proposed to affect obesity and carcinogenesis. Obesity is associated with hormonal and inflammatory changes summarised under “Mechanism” and including insulin resistance. These factors often act via specific “Receptors” which regulate key “Pathways” responsible for the control of cell viability, proliferation, migration and death. The kynurenine pathway is activated by inflammation and acts via the Aryl Hydrocarbon Receptor (AHR) to modulate transcription factors and microRNAs relevant to BMI regulation as well as regulating feedback on inflammation. Kynurenines can affect feeding directly via glutamate receptors (NMDAr) in the brain and possibly via the G-protein coupled receptor GPR35. Fatty acid metabolism can affect inflammatory cytokine production and T cell balance in the immune system.
Paper: Obesity and Cancer: Existing and New Hypotheses for a Causal Connection. Trevor W. Stone, et al. EBioMedicine. 2018 Apr;30:14-28. PMC5952217, Fig. 1
Pathway figure: A schematic illustrating some of the factors proposed to affect obesity and carcinogenesis
